6 reactions in ModelSEED biochemistry, ordered through shared intermediates.

1. dehydroascorbate (bicyclic form) => H+ + 2,3-Dioxo-L-gulonate
  dehydroascorbate hydrolase, rxn23210
2. 2,3-Dioxo-L-gulonate => 2-carboxy-L-xylonolactone
  RXN-12870.c, rxn23218; dG'0 -9.7 +/- 0.5 kcal/mol (eQuilibrator)
3. H2O + 2-carboxy-L-xylonolactone => H+ + 2-carboxy-L-threo-pentonate
  RXN-12871.c, rxn23219; dG'0 -5.9 +/- 0.6 kcal/mol (eQuilibrator)
4. dehydroascorbate (bicyclic form) => H2O + Dehydroascorbate
  RXN-12862.c, rxn23211
5. 2 H2O => H2O2 + L-Ascorbate + H+
  unnamed reaction, rxn42898; EC 1.11.1.11
6. H2O2 + L-Ascorbate + H+ => 2 H2O + Dehydroascorbate
  L-ascorbate:hydrogen-peroxide oxidoreductase, rxn00444; EC 1.11.1.11

These steps belong to the MetaCyc pathway L-ascorbate degradation V.
Classes: L-Ascorbate Degradation; Carboxylate Degradation; Degradation/Utilization/Assimilation